Chlamydomonas fermentative pathways under dark anoxic conditions
A Mutant in the ADH1 Gene of Chlamydomonas reinhardtii Elicits Metabolic Restructuring during Anaerobiosis. Leonardo Magneschi, et al. Plant Physiol. 2012 Mar;158(3):1293-1305. PMC3291268, F1

Chlamydomonas fermentative pathways under dark anoxic conditions. In wild-type cells (black arrows), the major fermentative products are formate, acetate, and ethanol, with CO2 and H2 emitted as minor products. The metabolic pathway that leads to the fermentative production of succinate is unveiled in the hydEF-1 mutant () and is depicted in the figure in green. An increase in the production of lactate, which is almost undetectable in fermenting wild-type cells, has been observed in the pfl1 mutants (; ) and is highlighted in orange. ACK1, Acetate kinase isoform 1; ACK2, acetate kinase isoform 2; ADH, alcohol dehydrogenase (ADH1, ADH2, or ADH3 could perform this reaction; see text); ADH1, acetaldehyde/alcohol dehydrogenase; FDX, ferredoxin; FMR, fumarate reductase; FUM, fumarase; HYDA1 and HYDA2, two putative hydrogenases; LDH, lactate dehydrogenase; MDH, malate dehydrogenase; MME4, malic enzyme; PAT1, phosphate acetyltransferase isoform 1; PAT2, phosphate acetyltransferase isoform 2; PDC3, pyruvate decarboxylase; PEPC, phosphenolpyruvate carboxylase; PFL1, pyruvate formate lyase; PFR1, pyruvate:ferredoxin oxidoreductase; PYC, pyruvate carboxylase; PYK, pyruvate kinase. This figure was modified from .
